# tRNA(Phe)
KEGG compound C01648

[Reactions]
ATP + L-Phenylalanine + tRNA(Phe) <=> AMP + Diphosphate + L-Phenylalanyl-tRNA(Phe) (R03660, EC 6.1.1.20)
L-Leucyl-tRNA + L-Phenylalanyl-tRNA(Phe) <=> tRNA(Leu) + tRNA(Phe) + Cyclo(L-leucyl-L-phenylalanyl) (R10334, EC 2.3.2.20)

[Comment]
Generic compound in reaction hierarchy

[Cross-references]
PubChem: 4797
ChEBI: 29184
